PflR regulon
Shewanella amazonensis SB2B, RegPrecise 3

Biological process: Formate metabolism
Effector: Formate
Regulator family: LysR
Regulator locus tag: Sama_1501
Regulog: PflR - Shewanellaceae
Regulator type: Transcription factor
Regulation mode: activator (repressor)
Size: 3 genes in 3 operons
Method: comparative genomics reconstruction; positions are relative to the first gene's start codon

Regulated operons:
Operon focA
  Site: TATAAGAAAAACTGATA at -128 (score 4.6)
  focA (Sama_1500): Formate efflux transporter (TC 2.A.44 family)
Operon pflX
  Site: CTTCAGAAAGATTGATA at -242 (score 4.7)
  pflX (Sama_1499): hypothetical protein
Operon pflR
  Site: CATCAATTCCTCTGATA at -26 (score 4.4)
  pflR (Sama_1501): Predicted transcriptional regulator for formate metabolism, LysR family
